Reactions recorded in ECMDB (Escherichia coli K-12 MG1655)

Dihydrofolic acid + Hydrogen ion + NADPH <=> NADP + Tetrahydrofolic acid
(R)-2,3-Dihydroxy-isovalerate => alpha-Ketoisovaleric acid + Water
Adenosine triphosphate + Hydrogen ion + Pantetheine 4'-phosphate <=> Dephospho-CoA + Pyrophosphate
S-Adenosylmethionine + rRNA <=> S-Adenosylhomocysteine + rRNA containing N2-methylguanine
C15815 + L-Tyrosine + 2-iminoacetate <=> 4-Methyl-5-(2-phosphoethyl)-thiazole
1-Deoxy-D-xylulose 5-phosphate + 2-iminoacetate <=> 2-[(2R,5Z)-2-Carboxy-4-methylthiazol-5(2H)-ylidene]ethyl phosphate + 2 Water
S-Adenosylmethionine <=> S-Adenosylhomocysteine
2 S-Adenosylmethionine + Coproporphyrin III <=> 2 Carbon dioxide + 2 5'-Deoxyadenosine + 2 L-Methionine + Protoporphyrinogen IX
Guanosine triphosphate + Water => Guanosine monophosphate + Hydrogen ion + Pyrophosphate
L-D-1-Pyrroline-5-carboxylic acid + 2 Hydrogen ion + NADPH => NADP + L-Proline
Dodecanoyl-ACP (n-C12:0ACP) + KDO(2)-lipid IV(A) => acyl carrier protein + KDO(2)-lipid IV(A) with laurate (PMID 21988831)
L-Aspartic acid + Carbamoylphosphate <=> Ureidosuccinic acid + Hydrogen ion + Phosphate
Adenosine triphosphate + gamma-Glutamylcysteine + Glycine <=> ADP + Glutathione + Hydrogen ion + Phosphate
8-Amino-7-oxononanoate + S-Adenosylmethionine <=> S-Adenosyl-4-methylthio-2-oxobutanoate + 7,8-Diaminononanoate
2 Hydrogen ion + 5,10-Methylene-THF + NADH => 5-Methyltetrahydrofolic acid + NAD
Cytosine + Water <=> Uracil + Ammonia
5-Methylcytosine + Water <=> Thymine + Ammonia
Acetyl-CoA + Glyoxylic acid + Water <=> Coenzyme A + Hydrogen ion + L-Malic acid
Dethiobiotin + Sulfur donor + 2 S-Adenosylmethionine + 2 e- + 2 Hydrogen ion <=> Biotin + 2 L-Methionine + 2 5'-Deoxyadenosine
6-carboxyhexanoyl-CoA + L-Alanine + Pimeloyl-[acyl-carrier protein] <=> 8-Amino-7-oxononanoate + Coenzyme A + Carbon dioxide + Acyl-carrier protein
Adenosine triphosphate + Carbon dioxide + 7,8-Diaminononanoate <=> ADP + Dethiobiotin + 3 Hydrogen ion + Phosphate
Water + Oxygen + Sarcosine => Formaldehyde + Glycine + Hydrogen peroxide (PMID 21988831)
Adenosine triphosphate + Water + L-Methionine <=> S-Adenosylmethionine + Phosphate + Pyrophosphate
D-Erythrose 4-phosphate + Xylulose 5-phosphate <=> Fructose 6-phosphate + D-Glyceraldehyde 3-phosphate
Fructose 6-phosphate + D-Glyceraldehyde 3-phosphate <=> D-Erythrose 4-phosphate + Xylulose 5-phosphate
D-Erythrose 4-phosphate + Water + NAD <=> 4-Phospho-D-erythronate + 2 Hydrogen ion + NADH
Adenosine triphosphate + 3-Phospho-D-glycerate <=> ADP + Glyceric acid 1,3-biphosphate + 3-phospho-D-glyceroyl phosphate
L-Threonylcarbamoyladenylate <=> Adenosine monophosphate
7,8-Dihydroneopterin <=> 6-Hydroxymethyl dihydropterin + Glycolaldehyde
tRNA precursor + 2 Cytidine triphosphate + Adenosine triphosphate <=> tRNA with a 3' CCA end + 3 Pyrophosphate
Thiosulfate + Cyanide <=> Sulfite + Thiocyanate
Diadenosine tetraphosphate + Water <=> 2 ADP + 2 Hydrogen ion
N-Methyltryptophan + Water + Oxygen => Formaldehyde + Hydrogen peroxide + L-Tryptophan (PMID 21988831)
O-Phospho-4-hydroxy-L-threonine + NAD <=> 2-Amino-3-oxo-4-phosphonooxybutyrate + NADH + Hydrogen ion
D-Ribulose 5-phosphate <=> Xylulose 5-phosphate
Chorismate + L-Glutamine <=> 2-Aminobenzoic acid + L-Glutamate + Hydrogen ion + Pyruvic acid
Chorismate + Ammonia <=> 2-Aminobenzoic acid + Pyruvic acid + Water
Chorismate + L-Glutamine <=> 4-Amino-4-deoxychorismate + L-Glutamate
1-(2-Carboxyphenylamino)-1'-deoxy-D-ribulose 5'-phosphate + Hydrogen ion <=> Indoleglycerol phosphate + Carbon dioxide + Water
S-Adenosylmethionine + Hydrogen ion <=> S-Adenosylmethioninamine + Carbon dioxide
N-Acetyl-L-glutamate 5-semialdehyde + NADP + Phosphate <=> N-Acetyl-L-glutamyl 5-phosphate + Hydrogen ion + NADPH
L-Aspartic acid + Oxygen <=> Hydrogen ion + Hydrogen peroxide + Iminoaspartic acid
3-Amino-2-oxopropyl phosphate + 1-Deoxy-D-xylulose 5-phosphate <=> Pyridoxine 5'-phosphate + Phosphate + 2 Water
4,5-Dihydroorotic acid + Water <=> Ureidosuccinic acid + Hydrogen ion (R01993; PMID 21988831)
L-D-1-Pyrroline-5-carboxylic acid + 2 Water + NAD => L-Glutamate + Hydrogen ion + NADH
Methylcitric acid + (2S,3S)-2-hydroxybutane-1,2,3-tricarboxylate <=> Cis-2-Methylaconitate + Water
Water + Oxalacetic acid + Propionyl-CoA <=> Methylcitric acid + Coenzyme A + Hydrogen ion + (2S,3S)-2-hydroxybutane-1,2,3-tricarboxylate
Methylisocitric acid <=> Pyruvic acid + Succinic acid
Acetyl-CoA + Phosphate <=> Acetylphosphate + Coenzyme A
Phosphate + Propionyl-CoA => Coenzyme A + Propanoyl phosphate
Acetic acid + Adenosine triphosphate <=> Acetylphosphate + ADP
Fumaric acid + Water <=> L-Malic acid
L-Malic acid <=> Fumaric acid + Water
Acetic acid + Adenosine triphosphate + Coenzyme A <=> Acetyl-CoA + Adenosine monophosphate + Pyrophosphate
Acetyl-CoA + Hydrogen ion + Malonyl-[acyl-carrier protein] => Acetoacetyl-ACP + Carbon dioxide + Coenzyme A (PMID 21988831)
N-Acetylornithine + alpha-Ketoglutarate <=> N-Acetyl-L-glutamate 5-semialdehyde + L-Glutamate
alpha-Ketoglutarate + N-Succinyl-L,L-2,6-diaminopimelate <=> L-Glutamate + N-Succinyl-2-amino-6-ketopimelate
L-Arginine + Succinyl-CoA <=> Coenzyme A + Hydrogen ion + N2-Succinyl-L-arginine
Water + NAD + N2-Succinyl-L-glutamic acid 5-semialdehyde <=> 2 Hydrogen ion + NADH + N-Succinyl-L-glutamate
N2-Succinyl-L-arginine + 2 Water <=> N2-Succinyl-L-ornithine + Carbon dioxide + 2 Ammonia